The visual cycle pathway as proposed by George Wald
Retinoids and Retinal Diseases. Philip D. Kiser, et al. Annu Rev Vis Sci. 2016 Oct;2:197-234. PMC5132409, F1

The visual cycle pathway as proposed by George Wald. (a) Reactions involved in rhodopsin bleaching and regeneration of the visual chromophore. Panel a reproduced with permission from the George Wald Nobel lecture, copyright The Nobel Foundation. (b) A picture of George Wald following the announcement that he had won the 1967 Nobel Prize in Physiology or Medicine. Photograph courtesy of Dr. John Dowling (Harvard University).

Automatic matches of the figure's words to Homo sapiens gene names (unchecked): TNFSF14, CISH
